Pathway figure: NF2/merlin signaling and potential therapeutic targets in NF2
Paper: An update on the CNS manifestations of neurofibromatosis type 2. Shannon Coy, et al. Acta Neuropathol. 2020;139(4):643-665. PMC7038792, Fig. 1
Candidate Homo sapiens genes, from OCR of the figure and alias matching: CXCR4, EGFR, CD44, SRC, TSC2, TSC1, CTNNB1, RHEB, JUN, LATS1, LATS2, LIN28B, MYC, EPHA2

Caption: NF2/merlin signaling and potential therapeutic targets in NF2. A schematic diagram depicts major intracellular pathways regulated by merlin, the protein product of the NF2 gene. Merlin is associated with the plasma membrane via its N-terminal FERM domain, where it interacts with adherens junctions and numerous cell surface receptors including integrins, receptor tyrosine kinases (RTK), and CD44. The C-terminal domain of merlin interacts with cytoskeletal actin filaments. Merlin has a predominantly inhibitory activity on downstream effectors including RAS, PI3K, RAC, and SRC, which may result in reduced downstream RAF/MEF/ERK, AKT/JNK/JUN, mTORC1, FAK, and RAC signaling. Merlin may inhibit translocation of β-catenin to the nucleus, reducing the output of canonical Wnt/β-catenin signaling. Merlin also interacts with the Hippo pathway by promoting MST1/2-mediated translocation of LATS1/2 to the nucleus as well as through inhibition of CRL4DCAF1, resulting in reduced transcriptional output of YAP/TAZ and TEA domain transcription factors (TEADs). In the nucleus, merlin may also inhibit the activity of LIN28A, thereby relieving inhibition of the let-7 miRNA cluster leading to downregulation of proto-oncogenic proteins such as MYC and RAS. Loss of function of merlin via pathogenic mutations in NF2 patients results in alteration of downstream activity in each of these pathways (red arrows indicate steps with possible increased activity following loss of merlin function, as in NF2-associated tumors), potentially leading to increased cell growth, protein and fatty acid synthesis, proliferation, and survival. A variety of therapeutic avenues have been explored in NF2 patients, including inhibition of proteins regulated by merlin as well as other cellular receptors. Inhibition of the RAF/MEK/ERK pathway via small molecule MEK inhibitors is currently being explored in clinical trials for NF2-associated tumors (NCT02639546, NCT03095248). A phase 2 clinical trial is exploring small molecule inhibition of FAK by GSK2256098 (NCT02523014/A071401) in NF2 mutant meningiomas. Small molecule mTOR inhibitors including everolimus and sirolimus have shown therapeutic promise in NF2-associated schwannomas and meningiomas, and additional compounds including RAD001 and AZD2014 are in clinical trials for the treatment of progressive/symptomatic NF2-associated meningiomas (NCT02831257) and recurrent high-grade (WHO grade II/III) meningiomas (NCT03071874), respectively. The VEGF inhibitor bevacizumab has shown clinical utility in NF2-associated schwannomas, meningiomas, and ependymomas. Inhibition of the tyrosine kinase receptors cMET and EGFR may provide additional therapeutic opportunities in NF2-associated meningiomas. Additional therapeutic targets have been proposed, including the immunomodulatory PD-1/PD-L1 axis, the chemokine receptor CXCR4, and Ephrin receptor A2 (EphA2)
